Curated chemical-gene interactions, Comparative Toxicogenomics Database
Organism: Mus musculus

Effects on cell and tissue processes:
- the compound inhibits the reaction [INS protein results in increased establishment of protein localization to plasma membrane], in 3T3-L1 Cells (PMID 30591588)
- the compound inhibits the reaction [[INS protein results in increased establishment of protein localization to plasma membrane] which affects the localization of SLC2A4 protein], in 3T3-L1 Cells (PMID 30591588)

Compound: obtusaquinone (MeSH C039277)
